microRNA: hsa-miR-4474-3p
Species: Homo sapiens
Database: miRTarBase
Content: experimentally tested microRNA to target interactions; genes are those of the organism named

Weak evidence from HITS-CLIP, PMID 19536157 (9):
COX6B1, ARHGAP40, KLK2, BRAP, CFAP410, MED7, IL7R, ACOX1, ALDH1L2

Weak evidence from HITS-CLIP, PMID 21572407 (1):
IGF2BP1

Weak evidence from HITS-CLIP, PMID 23313552 (2):
CTNNB1, GP5

Weak evidence from HITS-CLIP, PMID 23824327 (9):
- CCDC142 (coiled-coil domain containing 142)
- CNNM3 (cyclin and CBS domain divalent metal cation transport mediator 3)
- CRY2 (cryptochrome circadian regulator 2)
- DRC5 (dynein regulatory complex subunit 5)
- MDC1 (mediator of DNA damage checkpoint 1)
- NAV1 (neuron navigator 1)
- NOVA2 (NOVA alternative splicing regulator 2)
- SCRT2 (scratch family transcriptional repressor 2)
- ZNF451 (zinc finger protein 451)

Weak evidence from HITS-CLIP, PMID 27418678 (3):
HSD17B12, IL40, RBPJ

Weak evidence from HITS-CLIP, PMID 28735896 (2):
AKR1A1, RASSF4

Weak evidence from PAR-CLIP, PMID 20371350 (2):
- MKI67 (marker of proliferation Ki-67)
- LSM14A (LSM14A mRNA processing body assembly factor)

Weak evidence from PAR-CLIP, PMID 21572407 (5):
KBTBD6, DMTF1, ZNF543, HDDC2, ZNF678

Weak evidence from PAR-CLIP, PMID 22012620 (5):
- BORCS5 (BLOC-1 related complex subunit 5)
- PLA2G4D (phospholipase A2 group IVD)
- SLC38A2 (solute carrier family 38 member 2)
- ZNF331 (zinc finger protein 331)
- ZNF398 (zinc finger protein 398)

Weak evidence from PAR-CLIP, PMID 22100165 (6):
AKAP1, CHRNA6, ECHDC3, GJD3, METAP2, NKX6-1

Weak evidence from PAR-CLIP, PMID 23446348 (2):
- EXTL3 (exostosin like glycosyltransferase 3)
- SOCS5 (suppressor of cytokine signaling 5)

Weak evidence from PAR-CLIP, PMID 23592263 (8):
- ABHD4 (abhydrolase domain containing 4, N-acyl phospholipase B)
- ARID2 (AT-rich interaction domain 2)
- EDEM3 (ER degradation enhancing alpha-mannosidase like protein 3)
- PRRC2B (proline rich coiled-coil 2B)
- SESN2 (sestrin 2)
- SLC39A9 (solute carrier family 39 member 9)
- SREBF1 (sterol regulatory element binding transcription factor 1)
- TMED10 (transmembrane p24 trafficking protein 10)

Weak evidence from PAR-CLIP, PMID 26701625 (7):
- MRPS18A (mitochondrial ribosomal protein S18A)
- DDA1 (DET1 and DDB1 associated 1)
- EIF2S3 (eukaryotic translation initiation factor 2 subunit gamma)
- PGAP4 (post-GPI attachment to proteins GalNAc transferase 4)
- C8orf58 (chromosome 8 open reading frame 58)
- HDGF (heparin binding growth factor)
- LRRC59 (leucine rich repeat containing 59)

Weak evidence from PAR-CLIP, PMID 27292025 (2):
- DGAT2L6 (diacylglycerol O-acyltransferase 2 like 6)
- LIN54 (lin-54 DREAM MuvB core complex component)
